# Tesk1

Organism: Rattus norvegicus
Source: iPTMnet
Note: the organism is that of the substrates

Substrates (phosphorylation sites) (1):
- Tesk1 (testis associated actin remodelling kinase 1): S215 (UniProt); PMID 10207045
